Organism: Pseudomonas aeruginosa PAO1
Location: Outer Membrane

Gene Ontology
Component: integral component of membrane; cell outer membrane

Protein: Peptidoglycan associated lipoprotein OprL precursor (oprL, PA0973); also called excC; pal